MNXR198988: L-tryptophan--[L-tryptophyl-carrier protein] ligase

Reaction: L-tryptophyl-5'-AMP + Peptidyl-carrier protein = L-Tryptophyl-[peptidyl-carrier protein] + AMP
Not balanced or not checked.
Compounds:
- L-tryptophyl-5'-AMP (MNXM1100535; chebi:144939), C21H23N7O8P, charge -1, SMILES NC1=NC=NC2=C1N=CN2[C@@H]1O[C@H](COP(=O)([O-])OC(=O)[C@@H](N)CC2=CNC3=C2C=CC=C3)[C@@H](O)[C@H]1O
- Peptidyl-carrier protein (MNXM162583; keggC:C21097), H4S*, charge 0, SMILES [H]S[*]([H])([H])[H]
- L-Tryptophyl-[peptidyl-carrier protein] (MNXM1562487; keggC:C22392), C11H11N2OS*, charge 0, SMILES [*]SC(=O)[C@@H](N)CC1=CNC2=C1C=CC=C2
- AMP (MNXM728294; chebi:456215), C10H12N5O7P, charge -2, SMILES NC1=NC=NC2=C1N=CN2[C@@H]1O[C@H](COP(=O)([O-])[O-])[C@@H](O)[C@H]1O
EC numbers: 6.2.1.73 (L-tryptophan--[L-tryptophyl-carrier protein] ligase)

The same reaction in each source database:
- KEGG R12783: (L-Tryptophyl)adenylate + Peptidyl-carrier protein <=> AMP + L-Tryptophyl-[peptidyl-carrier protein]
